Aerobic respiration control sensor protein ArcB (arcB, b3210, UniProt P0AEC3)

Organism: Escherichia coli K-12 MG1655
EC: 2.7.13.3
Location: Cell inner membrane; Multi-pass membrane protein
General function: Signal transduction mechanisms
Specific function: Member of the two-component regulatory system ArcB/ArcA. Sensor-regulator protein for anaerobic repression of the arc modulon. Activates ArcA via a four-step phosphorelay. ArcB can also dephosphorylate ArcA by a reverse phosphorelay involving His- 717 and Asp-576

Reactions
Adenosine triphosphate + protein L-histidine => ADP + protein N-phospho-L-histidine

Metabolites
Adenosine triphosphate; ADP

Gene Ontology
Component: cell part; integral to membrane; intrinsic to membrane; membrane; membrane part
Function: adenyl nucleotide binding; adenyl ribonucleotide binding; ATP binding; binding; catalytic activity; kinase activity; molecular transducer activity; nucleoside binding; protein histidine kinase activity; protein kinase activity; purine nucleoside binding; signal transducer activity; transferase activity; transferase activity, transferring phosphorus-containing groups; two-component response regulator activity; two-component sensor activity
Process: biological regulation; cellular metabolic process; metabolic process; peptidyl-histidine phosphorylation; phosphate metabolic process; phosphorus metabolic process; phosphorylation; protein amino acid phosphorylation; regulation of biological process; regulation of cellular process; regulation of gene expression; regulation of macromolecule metabolic process; regulation of metabolic process; regulation of transcription; regulation of transcription, DNA-dependent; signal transduction; signal transmission; signaling process; two-component signal transduction system (phosphorelay)

References
PMID 9278503, PMID 15919996, PMID 9830034, PMID 9286997, PMID 16738553, PMID 2201868, PMID 9761838, PMID 9054511, PMID 10531481, PMID 10851007, PMID 16397293